Regulon: IdeR regulon
Organism: Ruminococcus lactaris ATCC 29176
Source: RegPrecise 3
Regulator type: Transcription factor
Regulation mode: repressor
Size: 12 genes in 4 operons
Method: comparative genomics reconstruction; positions are relative to the first gene's start codon
Biological process: Iron homeostasis
Effector: Iron ion, (Fe2+)
Regulator family: DtxR
Regulator locus tag: RUMLAC_02635
Regulog: IdeR - Clostridia-3

Regulated operons:
- RUMLAC_01079-feoA-feoB-RUMLAC_01082-RUMLAC_01083-RUMLAC_01084-fur-RUMLAC_01086-COG2217. Site: CACGTTAGCGTATACTAACTAA at -132 (score 6). Genes: RUMLAC_01079: hypothetical protein; feoA (RUMLAC_01080): Ferrous iron transport protein A; feoB (RUMLAC_01081): Ferrous iron transport protein B; RUMLAC_01082: hypothetical protein; RUMLAC_01083: hypothetical protein; RUMLAC_01084: hypothetical protein; fur (RUMLAC_01085): Transcriptional regulator for iron transport and metabolism, Fur family; RUMLAC_01086: hypothetical protein; COG2217 (RUMLAC_01087): Cation transporting ATPase.
- ideR. Site: AATTATAACATAATCTATCAAT at -139 (score 4.1). Genes: ideR (RUMLAC_02635): Predicted iron-dependent repressor, DtxR family.
- eno. Site: ATGGTTAGTTAATACTAACTAT at -107 (score 5.7). Genes: eno (RUMLAC_01886): Enolase (EC 4.2.1.11).
- PF10087. Site: TGAGTTAGAAAAGACTAACTAA at -77 (score 5). Genes: PF10087 (RUMLAC_01088): Uncharacterized protein conserved in bacteria.
